Sucrose biosynthesis in Oryza sativa subsp. japonica (Rice)

Class: Glycan biosynthesis

Sub-pathway: sucrose from D-fructose 6-phosphate and UDP-alpha-D-glucose
Step 1 of 2: Probable sucrose-phosphate synthase 1, gene SPS1 (Os01g0919400), UniProt Q0JGK4, EC 2.4.1.14
  beta-D-fructose 6-phosphate + UDP-alpha-D-glucose = sucrose 6(F)-phosphate + UDP + H(+) [RHEA:22172]
  Regulation: Activity is regulated by phosphorylation and moderated by concentration of metabolites and light.
  Function: Plays a role in photosynthetic sucrose synthesis by catalyzing the rate-limiting step of sucrose biosynthesis from UDP-glucose and fructose- 6-phosphate. Involved in the regulation of carbon partitioning in the leaves of plants. May regulate the synthesis of sucrose and therefore play a major role as a limiting factor in the export of photoassimilates out of the leaf. Plays a role for sucrose availability that is essential for plant growth and fiber elongation (By similarity).
Step 1 of 2: Probable sucrose-phosphate synthase 2, gene SPS2 (Os02g0184400), UniProt B7F7B9, EC 2.4.1.14
  beta-D-fructose 6-phosphate + UDP-alpha-D-glucose = sucrose 6(F)-phosphate + UDP + H(+) [RHEA:22172]
  Regulation: Activity is regulated by phosphorylation and moderated by concentration of metabolites and light.
  Function: Plays a role in photosynthetic sucrose synthesis by catalyzing the rate-limiting step of sucrose biosynthesis from UDP-glucose and fructose- 6-phosphate. Involved in the regulation of carbon partitioning in the leaves of plants. May regulate the synthesis of sucrose and therefore play a major role as a limiting factor in the export of photoassimilates out of the leaf. Plays a role for sucrose availability that is essential for plant growth and fiber elongation (By similarity).
Step 1 of 2: Probable sucrose-phosphate synthase 3, gene SPS3 (Os06g0643800), UniProt Q67WN8, EC 2.4.1.14
  beta-D-fructose 6-phosphate + UDP-alpha-D-glucose = sucrose 6(F)-phosphate + UDP + H(+) [RHEA:22172]
  Regulation: Activity is regulated by phosphorylation and moderated by concentration of metabolites and light.
Step 1 of 2: Probable sucrose-phosphate synthase 4, gene SPS4 (Os08g0301500), UniProt Q6ZHZ1, EC 2.4.1.14
  beta-D-fructose 6-phosphate + UDP-alpha-D-glucose = sucrose 6(F)-phosphate + UDP + H(+) [RHEA:22172]
  Regulation: Activity is regulated by phosphorylation and moderated by concentration of metabolites and light.
Step 1 of 2: Probable sucrose-phosphate synthase 5, gene SPS5 (Os11g0236100), UniProt Q53JI9, EC 2.4.1.14
  beta-D-fructose 6-phosphate + UDP-alpha-D-glucose = sucrose 6(F)-phosphate + UDP + H(+) [RHEA:22172]
  Regulation: Activity is regulated by phosphorylation and moderated by concentration of metabolites and light.
Step 2 of 2: Probable sucrose-phosphatase 1, gene SPP1 (Os01g0376700), UniProt Q94E75, EC 3.1.3.24
  sucrose 6(F)-phosphate + H2O = sucrose + phosphate [RHEA:19289]
  Cofactors: Mg(2+)
  Function: Catalyzes the final step of sucrose synthesis.
Step 2 of 2: Sucrose-phosphatase 2, gene SPP2 (Os02g0143100), UniProt Q6YXW6, EC 3.1.3.24
  sucrose 6(F)-phosphate + H2O = sucrose + phosphate [RHEA:19289]
  Cofactors: Mg(2+)
  Regulation: Inactivated by zinc.
  Function: Catalyzes the final step of sucrose synthesis. Inactive with fructose 6-phosphate as substrate.
Step 2 of 2: Probable sucrose-phosphatase 3, gene SPP3 (Os05g0144900), UniProt A3AZW5, EC 3.1.3.24
  sucrose 6(F)-phosphate + H2O = sucrose + phosphate [RHEA:19289]
  Cofactors: Mg(2+)
